MNXR163869: isophthalate:CoA ligase (AMP-forming)

Reaction: diphosphate + AMP + isophthalyl-CoA = ATP + isophthalate + CoA
Mass and charge balanced.
Compounds:
- diphosphate (MNXM11; chebi:33019), HO7P2, charge -3, SMILES [H]OP(=O)([O-])OP(=O)([O-])[O-]
- AMP (MNXM728294; chebi:456215), C10H12N5O7P, charge -2, SMILES NC1=NC=NC2=C1N=CN2[C@@H]1O[C@H](COP(=O)([O-])[O-])[C@@H](O)[C@H]1O
- isophthalyl-CoA (MNXM747355; chebi:143791), C29H35N7O19P3S, charge -5, SMILES CC(C)(COP(=O)([O-])OP(=O)([O-])OC[C@H]1O[C@@H](N2C=NC3=C2N=CN=C3N)[C@H](O)[C@@H]1OP(=O)([O-])[O-])[C@@H](O)C(=O)NCCC(=O)NCCSC(=O)C1=CC(C(=O)[O-])=CC=C1
- ATP (MNXM3; chebi:30616), C10H12N5O13P3, charge -4, SMILES NC1=NC=NC2=C1N=CN2[C@@H]1O[C@H](COP(=O)([O-])OP(=O)([O-])OP(=O)([O-])[O-])[C@@H](O)[C@H]1O
- isophthalate (MNXM58119; chebi:30803), C8H4O4, charge -2, SMILES O=C([O-])C1=CC=CC(C(=O)[O-])=C1
- CoA (MNXM727276; chebi:57287), C21H32N7O16P3S, charge -4, SMILES CC(C)(COP(=O)([O-])OP(=O)([O-])OC[C@H]1O[C@@H](N2C=NC3=C2N=CN=C3N)[C@H](O)[C@@H]1OP(=O)([O-])[O-])[C@@H](O)C(=O)NCCC(=O)NCCS
EC numbers: 6.2.1.58 (isophthalate--CoA ligase)

The same reaction in each source database:
- KEGG R12485 (isophthalate:CoA ligase (AMP-forming)): ATP + Isophthalate + CoA <=> AMP + Diphosphate + Isophthalyl-CoA
- MetaCyc RXN-20751: isophthalate + coenzyme A + ATP => isophthalyl-CoA + AMP + diphosphate
- Rhea 61636: isophthalate + ATP + CoA = isophthalyl-CoA + AMP + diphosphate
